Gluconeogenesis in Aeromonas salmonicida (strain A449)

Class: Carbohydrate biosynthesis

Member: Fructose-1,6-bisphosphatase class 1, gene fbp (ASA_1880), UniProt A4SM33, EC 3.1.3.11
  beta-D-fructose 1,6-bisphosphate + H2O = beta-D-fructose 6-phosphate + phosphate [RHEA:11064]
  Cofactors: Mg(2+)
  Location: Cytoplasm
  Evidence for the pathway: by sequence model
Member: Glucose-6-phosphate isomerase, gene pgi (ASA_4235), UniProt A4STE1, EC 5.3.1.9
  alpha-D-glucose 6-phosphate = beta-D-fructose 6-phosphate [RHEA:11816]
  Location: Cytoplasm
  Evidence for the pathway: by sequence model
